Organism: Pseudomonas aeruginosa PAO1
Source: PAMDB

## Proteins
Spermidine/putrescine import ATP-binding protein PotA (potA, PA3607); Thiosulfate sulfurtransferase glpE (glpE, PA0589)

## Metabolites
Adenosine diphosphate; Phosphate; Thiocyanate; Water; Sulfite; Thiosulfate; Hydrogen Ion; Adenosine triphosphate

Pathway: Thiosulfate Disproportionation III